# B-WICH complex

Organism: Homo sapiens
Source: CORUM
Cell line: HeLa cells
Purification: coimmunoprecipitation; ion exchange chromatography
Reference: PMID 25883140

The 45 S rRNA, the 5 S rRNA, and the 7SL RNA are parts of the B-WICH complex.

Subunits (8):
- BAZ1B (bromodomain adjacent to zinc finger domain 1B): Tyrosine-protein kinase BAZ1B
- MYBBP1A (MYB binding protein 1a): Myb-binding protein 1A
- SMARCA5 (SNF2 related chromatin remodeling ATPase 5): SWI/SNF-related matrix-associated actin-dependent regulator of chromatin subfamily A member 5
- DDX21 (DExD-box helicase 21): Nucleolar RNA helicase 2
- MYO1C (myosin IC): Unconventional myosin-Ic
- DEK (DEK proto-oncogene): Protein DEK
- SF3B1 (splicing factor 3b subunit 1): Splicing factor 3B subunit 1
- ERCC6 (ERCC excision repair 6, chromatin remodeling factor): DNA excision repair protein ERCC-6

Functions: chromatin binding; nucleus; transcription by RNA polymerase III
